Target: KCNH7
Organism: Homo sapiens
Identifier: Q9NS40
Protein name: Voltage-gated inwardly rectifying potassium channel KCNH7

Regulation collected from pathway and interaction resources:
AR (Androgen receptor) regulates transcription of KCNH7 [HTRIdb; PMID 20610535]

Intercellular roles and location: ion channel, peripheral, plasma membrane, receptor, transmembrane, transporter